MNXR200000: reaction in the MetaNetX namespace

Reaction: a holo-[L-seryl-carrier protein ClbE] (MNXM1562796) + L-seryl-5'-AMP (MNXM726941) = L-seryl-[L-seryl-carrier protein ClbE] (MNXM1562947) + AMP (MNXM728294)
Mass and charge balanced.
Compounds:
- a holo-[L-seryl-carrier protein ClbE] (MNXM1562796; metacycM:ClbE), C14H25N3O8PS*2, charge -1, SMILES [*]N[C@@H](COP(=O)([O-])OCC(C)(C)[C@@H](O)C(=O)NCCC(=O)NCCS)C([*])=O
- L-seryl-5'-AMP (MNXM726941; chebi:61231), C13H18N6O9P, charge -1, SMILES NC1=NC=NC2=C1N=CN2[C@@H]1O[C@H](COP(=O)([O-])OC(=O)[C@@H](N)CO)[C@@H](O)[C@H]1O
- L-seryl-[L-seryl-carrier protein ClbE] (MNXM1562947; metacycM:L-Seryl-ClbE), C17H31N4O10PS*2, charge 0, SMILES [*]N[C@@H](COP(=O)([O-])OCC(C)(C)[C@@H](O)C(=O)NCCC(=O)NCCSC(=O)[C@@H]([NH3+])CO)C([*])=O
- AMP (MNXM728294; chebi:456215), C10H12N5O7P, charge -2, SMILES NC1=NC=NC2=C1N=CN2[C@@H]1O[C@H](COP(=O)([O-])[O-])[C@@H](O)[C@H]1O

The same reaction in each source database:
- MetaCyc RXN-23364: a holo-[L-seryl-carrier protein ClbE] + (L-seryl)adenylate => L-seryl-[L-seryl-carrier protein ClbE] + AMP + H+
